Olfr1148 (MGI:MGI:3030982)
GO-CAM causal activity model. Organism: Mus musculus.

Annotated activities:
- Or12e13 acts causally upstream of or within sensory perception of smell [PMID 14611657]
- Or12e13 acts causally upstream of or within G protein-coupled receptor signaling pathway [PMID 14611657]
- Or12e13 has olfactory receptor activity [PMID 14611657]
Other statements:
- Or12e13 (located in membrane) [PMID 14611657]